Glucose-6-phosphate isomerase (gene GPI, UniProt P06745, HMDBP13168); also called GPI, Autocrine motility factor, Neuroleukin, Phosphoglucose isomerase, Phosphohexose isomerase, AMF, NLK, PGI, PHI

Organism: Mus musculus
EC: 5.3.1.9, 5.1.3.-
Specific function: In the cytoplasm, catalyzes the conversion of glucose-6-phosphate to fructose-6-phosphate, the second step in glycolysis, and the reverse reaction during gluconeogenesis (PubMed:7277315, PubMed:2344351, PubMed:8417789). Besides it's role as a glycolytic enzyme, also acts as a secreted cytokine: acts as an angiogenic factor (AMF) that stimulates endothelial cell motility (By similarity). Acts as a neurotrophic factor, neuroleukin, for spinal and sensory neurons (PubMed:3764429, PubMed:3352745). It is secreted by lectin-stimulated T-cells and induces immunoglobulin secretion (PubMed:3352745).
Domains: PGI (PF00342)

Reactions:
Glucose 6-phosphate = Fructose 6-phosphate (experimental data)
Glucose 6-phosphate = beta-D-Glucose 6-phosphate (experimental data; R02739)
Glucose 6-phosphate = Beta-D-Fructose 6-phosphate (experimental data; R02740)
beta-D-Glucose 6-phosphate = Beta-D-Fructose 6-phosphate (experimental data; R03321)

Pathways:
Amino sugar and nucleotide sugar metabolism (map00520); Carbon metabolism (map01200); glycolysis; Glycolysis / Gluconeogenesis (map00010); Pentose phosphate pathway (map00030); Starch and sucrose metabolism (map00500)

Gene Ontology:
Biological process: in utero embryonic development; response to progesterone stimulus; negative regulation of cysteine-type endopeptidase activity involved in apoptotic process; negative regulation of neuron apoptotic process; mesoderm formation; glucose 6-phosphate metabolic process; erythrocyte homeostasis; positive regulation of endothelial cell migration; response to testosterone stimulus; positive regulation of immunoglobulin production; response to immobilization stress; canonical glycolysis; glycolytic process through glucose-6-phosphate; response to muscle stretch; response to estradiol stimulus; response to cadmium ion; gluconeogenesis; glucose homeostasis; response to morphine; learning or memory; glycolysis; carbohydrate metabolic process
Cellular component: cytoplasm; ciliary membrane; plasma membrane; nucleoplasm; extracellular space; cytosol; neuron projection; myelin sheath
Molecular function: cytokine activity; monosaccharide binding; ubiquitin protein ligase binding; glucose-6-phosphate isomerase activity; growth factor activity

References:
PMID 15489334, PMID 3352745, PMID 16141072, PMID 8417789, PMID 21183079, PMID 19468303, PMID 23806337